Pathway figure: Phosphorylated glycogen synthase kinase-3B (pGSK-3B) and canonical WNT/Beta-catenin signaling in “on” state
Paper: Molecular Mechanisms Underlying the Circadian Rhythm of Blood Pressure in Normotensive Subjects. Yves Lecarpentier, et al. Curr Hypertens Rep. 2020;22(7):50. PMC7359176, F2
Automatic matches of the figure's words to Homo sapiens gene names (unchecked): LRP6, LRP5, CTNNB1, APC

Caption: Phosphorylated glycogen synthase kinase-3β (pGSK-3β) and canonical WNT/β-catenin signaling in “on” state. The canonical WNT pathway is “on-state” in the presence of the inactive phosphorylated form of the glycogen synthase kinase-3β (pGSK-3β). Phosphorylation of GSK-3β can be induced either by WNT ligands or by other molecular mechanisms and particularly by light. On the one hand, a WNT ligand binds both FZD and LRP5/6 receptors. GSK-3β is then under the inactive phosphorylated form pGSK-3β. This leads to activation of the phosphoprotein Disheveled (DSH). DSH recruits the destruction complex (pGSK-3β + AXIN +APC) to the plasma membrane, where AXIN directly binds the cytoplasmic tail of LRP5/6. APC is the adenomatous polyposis coli. On the other hand, expression of pGSK-3β follows a circadian rhythm and reaches a maximum in the morning at ZT2. In both mechanisms, β-catenin is detached from the destruction complex, accumulates into the cytosol, and then translocates to the nucleus to bind the LEF-TCF co-transcription factors. This induces the WNT-response gene transcription of numerous genes such as EAAT2, GS, and cMYC. This favors the re-uptake of glutamate from the synaptic cleft to the cytoplasm of astrocytes. This leads to a decrease of glutamate content in the synaptic cleft and a decrease of the activation of NMDA-R and AMPA-R, which are receptors located in the synaptic part of the glutamatergic post-synaptic neuron. SCN neurons project to the NTS via PVN and consequently decrease the parasympathetic tone and increase the sympathetic tone which favors the increase in BP in the morning when the expression of pGSK-3β is increased. β-Catenin increases the expression of cMYC. cMYC stimulates GS. Glutamine in the SCM astrocyte cytoplasm stimulates the PI3K-Akt pathway. The PI3K-Akt pathway phosphorylates GSK-3β
